MNXR108426: (R)-mandelate:NAD+ 2-oxidoreductase

Reaction: NADH + H(+) + phenylglyoxylate = (R)-mandelate + NAD(+)
Mass and charge balanced.
Compounds:
- NADH (MNXM10; chebi:57945), C21H27N7O14P2, charge -2, SMILES NC(=O)C1=CN([C@@H]2O[C@H](COP(=O)([O-])OP(=O)([O-])OC[C@H]3O[C@@H](N4C=NC5=C4N=CN=C5N)[C@H](O)[C@@H]3O)[C@@H](O)[C@H]2O)C=CC1
- H(+) (MNXM1; mnx:PROTON), H, charge 1, SMILES [H+]
- phenylglyoxylate (MNXM764; chebi:36656), C8H5O3, charge -1, SMILES O=C([O-])C(=O)C1=CC=CC=C1
- (R)-mandelate (MNXM1698; chebi:32382), C8H7O3, charge -1, SMILES O=C([O-])[C@H](O)C1=CC=CC=C1
- NAD(+) (MNXM8; chebi:57540), C21H26N7O14P2, charge -1, SMILES NC(=O)C1=CC=C[N+]([C@@H]2O[C@H](COP(=O)([O-])OP(=O)([O-])OC[C@H]3O[C@@H](N4C=NC5=C4N=CN=C5N)[C@H](O)[C@@H]3O)[C@@H](O)[C@H]2O)=C1
EC numbers: 1.1; 1.1.1.272 (D-2-hydroxyacid dehydrogenase (NADP(+))); 1.1.1.379 ((R)-mandelate dehydrogenase); 1.2.1.-

The same reaction in each source database:
- KEGG R03790 ((R)-mandelate:NAD+ 2-oxidoreductase): (R)-Mandelate + NAD+ <=> alpha-Oxo-benzeneacetic acid + NADH + H+
- MetaCyc RXN-15840: (R)-mandelate + NAD+ = phenylglyoxylate + NADH + H+
- Rhea 43112: (R)-mandelate + NAD(+) = phenylglyoxylate + NADH + H(+)
- SABIO-RK 3548: NAD+ + (R)-Mandelate = NADH + H+ + alpha-Oxo-benzeneacetic acid
- ModelSEED rxn02687 (R03790): NAD + (R)-Mandelate = NADH + H+ + Benzoylformate
